gpatch3 (ZFIN:ZDB-GENE-070112-902)
Organism: Danio rerio
Type: Gene Ontology causal activity model

Annotated activities:
- gpatch3 acts causally upstream of or within camera-type eye development [mutant phenotype: PMID 28397860]
- gpatch3 acts causally upstream of or within cranial skeletal system development [mutant phenotype: PMID 28397860]